Organism: Enterococcaceae
Source: RegPrecise 3
Regulator type: Transcription factor
Regulation mode: activator
Genomes: Enterococcus faecalis V583 (4 genes); Enterococcus faecium DO (4 genes)
Most common sites: CAAGATAGTACAATTATATCTCAAAATTGT, CAAGATAATGCAATTATATACCAAAATAGT

Regulated gene orthologs, most conserved first:
- rhaB (Rhamnulokinase (EC 2.7.1.5)): 2 of 2 genomes (EF0433, EfaeDRAFT_1346)
- rhaA (L-rhamnose isomerase (EC 5.3.1.14)): 2 of 2 genomes (EF0434, EfaeDRAFT_1345)
- rhaD (Rhamnulose-1-phosphate aldolase (EC 4.1.2.19)): 2 of 2 genomes (EF0435, EfaeDRAFT_1344)
- rhaM (L-rhamnose mutarotase): 2 of 2 genomes (EF0436, EfaeDRAFT_1343)

Regulog: RhaR - Enterococcaceae
Biological process: Rhamnose utilization
Effector: Rhamnose
Regulator family: AraC
